p21-activated kinase 6
KEGG ortholog K05735
Symbol: PAK6
EC: 2.7.11.1

[Pathways]
* ErbB signaling pathway (map04012)
* Ras signaling pathway (map04014)
* Axon guidance (map04360)
* Focal adhesion (map04510)
* IgSF CAM signaling (map04517)
* T cell receptor signaling pathway (map04660)
* Regulation of actin cytoskeleton (map04810)
* Human immunodeficiency virus 1 infection (map05170)
* Renal cell carcinoma (map05211)

[Functional classification]
* KEGG Orthology (KO) > Brite Hierarchies > Protein families: metabolism > Protein kinases
* Enzymes > 2. Transferases > 2.7  Transferring phosphorus-containing groups > 2.7.11  Protein-serine/threonine kinases > 2.7.11.1  non-specific serine/threonine protein kinase
* Protein kinases > Serine/threonine kinases: STE group > STE20 family

[Genes in model organisms]
* Homo sapiens (human): BUB1B-PAK6, PAK6
* Mus musculus (house mouse): Pak6
* Rattus norvegicus (rat): Pak6
* Danio rerio (zebrafish): pak6, pak6b

[References]
* Schrantz N et al. Mechanism of p21-activated kinase 6-mediated inhibition of androgen receptor signaling. J Biol Chem 279:1922-31 (2004) doi:10.1074/jbc.M311145200
* Yang F et al. Androgen receptor specifically interacts with a novel p21-activated kinase, PAK6. J Biol Chem 276:15345-53 (2001) doi:10.1074/jbc.M010311200
